Reaction: AH2 + 21-deoxycortisol + O2 = A + cortisol + H2O
Not balanced or not checked.
Compounds:
- AH2 (MNXM1102421; seedM:cpd11610)
- 21-deoxycortisol (MNXM734569; chebi:28697), C21H30O4, charge 0, SMILES CC(=O)[C@@]1(O)CC[C@H]2[C@@H]3CCC4=CC(=O)CC[C@]4(C)[C@H]3[C@@H](O)C[C@@]21C
- O2 (MNXM735438; chebi:15379), O2, charge 0, SMILES O=O
- A (MNXM35; chebi:13193), H4*, charge 0, SMILES [H][*]([H])([H])[H]
- cortisol (MNXM730404; chebi:17650), C21H30O5, charge 0, SMILES C[C@]12CCC(=O)C=C1CC[C@@H]1[C@@H]2[C@@H](O)C[C@@]2(C)[C@H]1CC[C@]2(O)C(=O)CO
- H2O (WATER; mnx:WATER), H2O, charge 0, SMILES [H]O[H]

The same reaction in each source database:
- ModelSEED: O2 + 21-Deoxycortisol + AH2 = H2O + Cortisol + A

Names: 21-Deoxycortisol,hydrogen-donor:oxygen oxidoreductase (21-hydroxylating); (21-hydroxylating); 21-Deoxycortisol,hydrogen-donor:oxygen oxidoreductase; R02838
EC numbers: 1.14.99.10 (Transferred entry: 1.14.14.16)
Source identifiers: ModelSEED rxn06261
MetaNetX MNXR135188
